MNXR151019: S-adenosyl-L-methionine:2-[(3S)-3-carboxy-3-aminopropyl]-L-histidine-[translation elongation factor 2] methyltransferase (diphthine methyl ester-[translation elongation factor 2]-forming)

Reaction: 4 S-adenosyl-L-homocysteine + 3 H(+) + Peptide diphthine methyl ester = 4 S-adenosyl-L-methionine + Peptide 2-(3-carboxy-3-aminopropyl)-L-histidine
Mass and charge balanced.
Compounds:
- S-adenosyl-L-homocysteine (MNXM1102167; chebi:57856), C14H20N6O5S, charge 0, SMILES NC1=NC=NC2=C1N=CN2[C@@H]1O[C@H](CSCC[C@H]([NH3+])C(=O)[O-])[C@@H](O)[C@H]1O
- H(+) (MNXM1; mnx:PROTON), H, charge 1, SMILES [H+]
- Peptide diphthine methyl ester (MNXM728691; keggC:C21151), C15H24N5O4*2, charge 1, SMILES [*]NC(=O)[C@H](CC1=CNC(CC[C@@H](C(=O)OC)[N+](C)(C)C)=N1)NC([*])=O
- S-adenosyl-L-methionine (MNXM1363767; chebi:59789), C15H23N6O5S, charge 1, SMILES C[S+](CC[C@H]([NH3+])C(=O)[O-])C[C@H]1O[C@@H](N2C=NC3=C2N=CN=C3N)[C@H](O)[C@@H]1O
- Peptide 2-(3-carboxy-3-aminopropyl)-L-histidine (MNXM728560; keggC:C04441), C11H15N5O4*2, charge 0, SMILES [*]NC(=O)[C@H](CC1=CNC(CC[C@H](N)C(=O)O)=N1)NC([*])=O
EC numbers: 2.1.1.314 (diphthine methyl ester synthase)

The same reaction in each source database:
- KEGG R11165 (S-adenosyl-L-methionine:2-[(3S)-3-carboxy-3-aminopropyl]-L-histidine-[translation elongation factor 2] methyltransferase (diphthine methyl ester-[translation elongation factor 2]-forming)): 4 S-Adenosyl-L-methionine + Peptide 2-(3-carboxy-3-aminopropyl)-L-histidine <=> 4 S-Adenosyl-L-homocysteine + Peptide diphthine methyl ester
